MNXR201861: reaction in the MetaNetX namespace

Reaction: S-adenosyl-L-homocysteine + H(+) + scutellarein 4'-methyl ether = S-adenosyl-L-methionine + scutellarein
Mass and charge balanced.
Compounds:
- S-adenosyl-L-homocysteine (MNXM1102167; chebi:57856), C14H20N6O5S, charge 0, SMILES NC1=NC=NC2=C1N=CN2[C@@H]1O[C@H](CSCC[C@H]([NH3+])C(=O)[O-])[C@@H](O)[C@H]1O
- H(+) (MNXM1; mnx:PROTON), H, charge 1, SMILES [H+]
- scutellarein 4'-methyl ether (MNXM81661; chebi:192755), C16H11O6, charge -1, SMILES COC1=CC=C(C2=CC(=O)C3=C(C=C([O-])C(O)=C3O)O2)C=C1
- S-adenosyl-L-methionine (MNXM1363767; chebi:59789), C15H23N6O5S, charge 1, SMILES C[S+](CC[C@H]([NH3+])C(=O)[O-])C[C@H]1O[C@@H](N2C=NC3=C2N=CN=C3N)[C@H](O)[C@@H]1O
- scutellarein (MNXM7762; chebi:78328), C15H9O6, charge -1, SMILES O=C1C=C(C2=CC=C(O)C=C2)OC2=C1C(O)=C(O)C([O-])=C2

The same reaction in each source database:
- Rhea 73179: scutellarein + S-adenosyl-L-methionine = scutellarein 4'-methyl ether + S-adenosyl-L-homocysteine + H(+)
